Pathway figure: Schematic representation of the rough PTX-PLGA-MS fabrication technique, tumor site injection and intracellular drug delivery pathway
Paper: Development of a novel morphological paclitaxel-loaded PLGA microspheres for effective cancer therapy: in vitro and in vivo evaluations. Zongrui Zhang, et al. Drug Deliv. 2018;25(1):166-177. PMC6058517, F1
Possible Homo sapiens genes, matched automatically to the figure's text: HLA-DRB1, CCNB1, CCND1

Caption: Schematic representation of the rough PTX-PLGA-MS fabrication technique, tumor site injection and intracellular drug delivery pathway. Intracellular trafficking includes enhanced PTX uptake through adsorptive endocytosis, sustained PTX release, and promoted microtubule assembly and stabilization. The dysregulation of cell cycle progression includes arresting the G2/M cell phase and disturbing microtubules dynamic equilibrium.
